TAS2R4
Class: G protein-coupled receptor
Family: Taste 2 receptors
Genes: human TAS2R4

Ligands:
- Approved drug: azithromycin (agonist; pEC50 4.1; human; PMID 30011231)
- Approved drug: colchicine (agonist; pEC50 3.0; human; PMID 20022913)
- L-Trp-Trp-Trp (agonist; pEC50 4.5; human; PMID 23214402)
- stevioside (agonist; pEC50 3.5; human; PMID 22616809)
- abscisic acid (antagonist; pIC50 4.5; human; PMID 25844797)